Organism: Corynebacterium glutamicum ATCC 13032
Source: Abasy Atlas

Activated targets (6):
- cg1226, 4-hydroxybenzoate 3-monooxygenase: weak evidence
- pcaH (cg2631), protocatechuate dioxygenase beta subunit: strong evidence
- pcaG (cg2630), protocatechuate dioxygenase alpha subunit: strong evidence
- benK3 (cg1225), benzoate transport transmembrane protein: weak evidence
- pcaB (cg2629), 3-carboxy-cis,cis-muconate cycloisomerase: strong evidence
- pcaC (cg2628), hypothetical protein: strong evidence

Regulon: pcaO regulon
Regulator gene: cg2627
